(S)-3-hydroxy-(6Z,9Z,12Z,15Z,18Z)-tetracosapentaenoyl-CoA + NAD(+) = 3-oxo-(6Z,9Z,12Z,15Z,18Z)-tetracosapentaenoyl-CoA + NADH + H(+)
Rhea reaction RHEA:39143

Left side:
- (S)-3-hydroxy-(6Z,9Z,12Z,15Z,18Z)-tetracosapentaenoyl-CoA [(3S,6Z,9Z,12Z,15Z,18Z)-3-hydroxytetracosapentaenoyl-CoA(4−)]: CHEBI:76366; formula C45H68N7O18P3S, charge -4; SMILES CCCCC/C=C\C/C=C\C/C=C\C/C=C\C/C=C\CC[C@H](O)CC(=O)SCCNC(=O)CCNC(=O)[C@H](O)C(C)(C)COP(=O)([O-])OP(=O)([O-])OC[C@H]1O[C@@H](n2cnc3c(N)ncnc32)[C@H](O)[C@@H]1OP(=O)([O-])[O-]
- NAD(+) [NAD(1−)]: CHEBI:57540; formula C21H26N7O14P2, charge -1; SMILES NC(=O)c1ccc[n+]([C@@H]2O[C@H](COP(=O)([O-])OP(=O)([O-])OC[C@H]3O[C@@H](n4cnc5c(N)ncnc54)[C@H](O)[C@@H]3O)[C@@H](O)[C@H]2O)c1
Right side:
- 3-oxo-(6Z,9Z,12Z,15Z,18Z)-tetracosapentaenoyl-CoA [(6Z,9Z,12Z,15Z,18Z)-3-oxotetracosapentaenoyl-CoA(4−)]: CHEBI:76367; formula C45H66N7O18P3S, charge -4; SMILES CCCCC/C=C\C/C=C\C/C=C\C/C=C\C/C=C\CCC(=O)CC(=O)SCCNC(=O)CCNC(=O)[C@H](O)C(C)(C)COP(=O)([O-])OP(=O)([O-])OC[C@H]1O[C@@H](n2cnc3c(N)ncnc32)[C@H](O)[C@@H]1OP(=O)([O-])[O-]
- NADH [NADH(2−)]: CHEBI:57945; formula C21H27N7O14P2, charge -2; SMILES NC(=O)C1=CN([C@@H]2O[C@H](COP(=O)([O-])OP(=O)([O-])OC[C@H]3O[C@@H](n4cnc5c(N)ncnc54)[C@H](O)[C@@H]3O)[C@@H](O)[C@H]2O)C=CC1
- H(+) [hydron]: CHEBI:15378; formula H, charge 1; SMILES [H+]
Reaction SMILES (left to right): CCCCC/C=C\C/C=C\C/C=C\C/C=C\C/C=C\CC[C@H](O)CC(=O)SCCNC(=O)CCNC(=O)[C@H](O)C(C)(C)COP(=O)([O-])OP(=O)([O-])OC[C@H]1O[C@@H](N2C=NC3=C2N=CN=C3N)[C@H](O)[C@@H]1OP(=O)([O-])[O-].NC(=O)C1=CC=C[N+]([C@@H]2O[C@H](COP(=O)([O-])OP(=O)([O-])OC[C@H]3O[C@@H](N4C=NC5=C4N=CN=C5N)[C@H](O)[C@@H]3O)[C@@H](O)[C@H]2O)=C1>>CCCCC/C=C\C/C=C\C/C=C\C/C=C\C/C=C\CCC(=O)CC(=O)SCCNC(=O)CCNC(=O)[C@H](O)C(C)(C)COP(=O)([O-])OP(=O)([O-])OC[C@H]1O[C@@H](N2C=NC3=C2N=CN=C3N)[C@H](O)[C@@H]1OP(=O)([O-])[O-].NC(=O)C1=CN([C@@H]2O[C@H](COP(=O)([O-])OP(=O)([O-])OC[C@H]3O[C@@H](N4C=NC5=C4N=CN=C5N)[C@H](O)[C@@H]3O)[C@@H](O)[C@H]2O)C=CC1.[H+]
Status: approved, chemically balanced.

Literature: PMID:10903473
